Receptor: ACVRL1+BMPR2
Organism: Homo sapiens

Ligands in cell-cell communication lists:
- BMP10 (Bone morphogenetic protein 10): listed by CellChatDB (via LIANA), CellChatDB v2, CellPhoneDB (via LIANA), CellPhoneDB v5, Cellinker (via LIANA), ICELLNET (via LIANA), ICELLNET v2, LIANA consensus, OmniPath ligrecextra; BMP10 signalling; secreted signaling; KEGG: hsa04350; Signaling by BMP; ligand-receptor; Cytokine: TGF; stimulation; PMID 26893264, 25620979, 22710174, 17878607, 27252362, 16049014
- GDF2 (Growth/differentiation factor 2): listed by CellChatDB (via LIANA), CellChatDB v2, CellPhoneDB (via LIANA), CellPhoneDB v5, Cellinker (via LIANA), ICELLNET (via LIANA), ICELLNET v2, LIANA consensus, OmniPath ligrecextra; BMP10 signalling; secreted signaling; KEGG: hsa04350; Signaling by Growth differentiation factor; ligand-receptor; Cytokine: TGF; stimulation; PMID 26893264, 22710174, 27481709, 27252362
- ENG (Endoglin): listed by OmniPath ligrecextra; stimulation